Curated chemical-gene interactions, Comparative Toxicogenomics Database (part 4 of 7)
Organism: Homo sapiens

- [[Hydroxyl Radical results in increased oxidation of the compound] which results in increased ncRNA transcription] which results in increased expression of FAM13B mRNA, in Lung, Epithelial Cells, Cell Line (PMID 33656867)
- [[Hydroxyl Radical results in increased oxidation of the compound] which results in increased ncRNA transcription] which results in increased expression of FAM169A mRNA, in Lung, Epithelial Cells, Cell Line (PMID 33656867)
- [[Hydroxyl Radical results in increased oxidation of the compound] which results in increased ncRNA transcription] which results in increased expression of FAM25A mRNA, in Lung, Epithelial Cells, Cell Line (PMID 33656867)
- [[Hydroxyl Radical results in increased oxidation of the compound] which results in increased ncRNA transcription] which results in increased expression of FCHO2 mRNA, in Lung, Epithelial Cells, Cell Line (PMID 33656867)
- [[Hydroxyl Radical results in increased oxidation of the compound] which results in increased ncRNA transcription] which results in increased expression of GABARAPL1 mRNA, in Lung, Epithelial Cells, Cell Line (PMID 33656867)
- [[Hydroxyl Radical results in increased oxidation of the compound] which results in increased ncRNA transcription] which results in increased expression of GBX2 mRNA, in Lung, Epithelial Cells, Cell Line (PMID 33656867)
- [[Hydroxyl Radical results in increased oxidation of the compound] which results in increased ncRNA transcription] which results in increased expression of GK mRNA, in Lung, Epithelial Cells, Cell Line (PMID 33656867)
- [[Hydroxyl Radical results in increased oxidation of the compound] which results in increased ncRNA transcription] which results in increased expression of GRIN3B mRNA, in Lung, Epithelial Cells, Cell Line (PMID 33656867)
- [[Hydroxyl Radical results in increased oxidation of the compound] which results in increased ncRNA transcription] which results in increased expression of HAND1 mRNA, in Lung, Epithelial Cells, Cell Line (PMID 33656867)
- [[Hydroxyl Radical results in increased oxidation of the compound] which results in increased ncRNA transcription] which results in increased expression of HCAR2 mRNA, in Lung, Epithelial Cells, Cell Line (PMID 33656867)
- [[Hydroxyl Radical results in increased oxidation of the compound] which results in increased ncRNA transcription] which results in increased expression of HCAR3 mRNA, in Lung, Epithelial Cells, Cell Line (PMID 33656867)
- [[Hydroxyl Radical results in increased oxidation of the compound] which results in increased ncRNA transcription] which results in increased expression of HPD mRNA, in Lung, Epithelial Cells, Cell Line (PMID 33656867)
- [[Hydroxyl Radical results in increased oxidation of the compound] which results in increased ncRNA transcription] which results in increased expression of HSPA4L mRNA, in Lung, Epithelial Cells, Cell Line (PMID 33656867)
- [[Hydroxyl Radical results in increased oxidation of the compound] which results in increased ncRNA transcription] which results in increased expression of INO80D mRNA, in Lung, Epithelial Cells, Cell Line (PMID 33656867)
- [[Hydroxyl Radical results in increased oxidation of the compound] which results in increased ncRNA transcription] which results in increased expression of IQSEC3 mRNA, in Lung, Epithelial Cells, Cell Line (PMID 33656867)
- [[Hydroxyl Radical results in increased oxidation of the compound] which results in increased ncRNA transcription] which results in increased expression of ISG15 mRNA, in Lung, Epithelial Cells, Cell Line (PMID 33656867)
- [[Hydroxyl Radical results in increased oxidation of the compound] which results in increased ncRNA transcription] which results in increased expression of JAG2 mRNA, in Lung, Epithelial Cells, Cell Line (PMID 33656867)
- [[Hydroxyl Radical results in increased oxidation of the compound] which results in increased ncRNA transcription] which results in increased expression of KCNA7 mRNA, in Lung, Epithelial Cells, Cell Line (PMID 33656867)
- [[Hydroxyl Radical results in increased oxidation of the compound] which results in increased ncRNA transcription] which results in increased expression of KCNG1 mRNA, in Lung, Epithelial Cells, Cell Line (PMID 33656867)
- [[Hydroxyl Radical results in increased oxidation of the compound] which results in increased ncRNA transcription] which results in increased expression of KCTD11 mRNA, in Lung, Epithelial Cells, Cell Line (PMID 33656867)
- [[Hydroxyl Radical results in increased oxidation of the compound] which results in increased ncRNA transcription] which results in increased expression of KIAA1614 mRNA, in Lung, Epithelial Cells, Cell Line (PMID 33656867)
- [[Hydroxyl Radical results in increased oxidation of the compound] which results in increased ncRNA transcription] which results in increased expression of KLF11 mRNA, in Lung, Epithelial Cells, Cell Line (PMID 33656867)
- [[Hydroxyl Radical results in increased oxidation of the compound] which results in increased ncRNA transcription] which results in increased expression of KSR1 mRNA, in Lung, Epithelial Cells, Cell Line (PMID 33656867)
- [[Hydroxyl Radical results in increased oxidation of the compound] which results in increased ncRNA transcription] which results in increased expression of LBX2 mRNA, in Lung, Epithelial Cells, Cell Line (PMID 33656867)
- [[Hydroxyl Radical results in increased oxidation of the compound] which results in increased ncRNA transcription] which results in increased expression of LGALS9 mRNA, in Lung, Epithelial Cells, Cell Line (PMID 33656867)
- [[Hydroxyl Radical results in increased oxidation of the compound] which results in increased ncRNA transcription] which results in increased expression of LOXL4 mRNA, in Lung, Epithelial Cells, Cell Line (PMID 33656867)
- [[Hydroxyl Radical results in increased oxidation of the compound] which results in increased ncRNA transcription] which results in increased expression of LRRN2 mRNA, in Lung, Epithelial Cells, Cell Line (PMID 33656867)
- [[Hydroxyl Radical results in increased oxidation of the compound] which results in increased ncRNA transcription] which results in increased expression of LY6D mRNA, in Lung, Epithelial Cells, Cell Line (PMID 33656867)
- [[Hydroxyl Radical results in increased oxidation of the compound] which results in increased ncRNA transcription] which results in increased expression of MAFG mRNA, in Lung, Epithelial Cells, Cell Line (PMID 33656867)
- [[Hydroxyl Radical results in increased oxidation of the compound] which results in increased ncRNA transcription] which results in increased expression of MARCHF8 mRNA, in Lung, Epithelial Cells, Cell Line (PMID 33656867)
- [[Hydroxyl Radical results in increased oxidation of the compound] which results in increased ncRNA transcription] which results in increased expression of MAST1 mRNA, in Lung, Epithelial Cells, Cell Line (PMID 33656867)
- [[Hydroxyl Radical results in increased oxidation of the compound] which results in increased ncRNA transcription] which results in increased expression of MC1R mRNA, in Lung, Epithelial Cells, Cell Line (PMID 33656867)
- [[Hydroxyl Radical results in increased oxidation of the compound] which results in increased ncRNA transcription] which results in increased expression of MDM2 mRNA, in Lung, Epithelial Cells, Cell Line (PMID 33656867)
- [[Hydroxyl Radical results in increased oxidation of the compound] which results in increased ncRNA transcription] which results in increased expression of METRNL mRNA, in Lung, Epithelial Cells, Cell Line (PMID 33656867)
- [[Hydroxyl Radical results in increased oxidation of the compound] which results in increased ncRNA transcription] which results in increased expression of MICALL1 mRNA, in Lung, Epithelial Cells, Cell Line (PMID 33656867)
- [[Hydroxyl Radical results in increased oxidation of the compound] which results in increased ncRNA transcription] which results in increased expression of MICALL2 mRNA, in Lung, Epithelial Cells, Cell Line (PMID 33656867)
- [[Hydroxyl Radical results in increased oxidation of the compound] which results in increased ncRNA transcription] which results in increased expression of MYLK mRNA, in Lung, Epithelial Cells, Cell Line (PMID 33656867)
- [[Hydroxyl Radical results in increased oxidation of the compound] which results in increased ncRNA transcription] which results in increased expression of MYOZ3 mRNA, in Lung, Epithelial Cells, Cell Line (PMID 33656867)
- [[Hydroxyl Radical results in increased oxidation of the compound] which results in increased ncRNA transcription] which results in increased expression of NCR3LG1 mRNA, in Lung, Epithelial Cells, Cell Line (PMID 33656867)
- [[Hydroxyl Radical results in increased oxidation of the compound] which results in increased ncRNA transcription] which results in increased expression of NECTIN4 mRNA, in Lung, Epithelial Cells, Cell Line (PMID 33656867)
- [[Hydroxyl Radical results in increased oxidation of the compound] which results in increased ncRNA transcription] which results in increased expression of NEURL1B mRNA, in Lung, Epithelial Cells, Cell Line (PMID 33656867)
- [[Hydroxyl Radical results in increased oxidation of the compound] which results in increased ncRNA transcription] which results in increased expression of NFAT5 mRNA, in Lung, Epithelial Cells, Cell Line (PMID 33656867)
- [[Hydroxyl Radical results in increased oxidation of the compound] which results in increased ncRNA transcription] which results in increased expression of NKD2 mRNA, in Lung, Epithelial Cells, Cell Line (PMID 33656867)
- [[Hydroxyl Radical results in increased oxidation of the compound] which results in increased ncRNA transcription] which results in increased expression of NTF4 mRNA, in Lung, Epithelial Cells, Cell Line (PMID 33656867)
- [[Hydroxyl Radical results in increased oxidation of the compound] which results in increased ncRNA transcription] which results in increased expression of NTN1 mRNA, in Lung, Epithelial Cells, Cell Line (PMID 33656867)
- [[Hydroxyl Radical results in increased oxidation of the compound] which results in increased ncRNA transcription] which results in increased expression of NUDT14 mRNA, in Lung, Epithelial Cells, Cell Line (PMID 33656867)
- [[Hydroxyl Radical results in increased oxidation of the compound] which results in increased ncRNA transcription] which results in increased expression of OVOL1 mRNA, in Lung, Epithelial Cells, Cell Line (PMID 33656867)
- [[Hydroxyl Radical results in increased oxidation of the compound] which results in increased ncRNA transcription] which results in increased expression of PDE2A mRNA, in Lung, Epithelial Cells, Cell Line (PMID 33656867)
- [[Hydroxyl Radical results in increased oxidation of the compound] which results in increased ncRNA transcription] which results in increased expression of PDE3A mRNA, in Lung, Epithelial Cells, Cell Line (PMID 33656867)
- [[Hydroxyl Radical results in increased oxidation of the compound] which results in increased ncRNA transcription] which results in increased expression of PDE4C mRNA, in Lung, Epithelial Cells, Cell Line (PMID 33656867)
- [[Hydroxyl Radical results in increased oxidation of the compound] which results in increased ncRNA transcription] which results in increased expression of PGAM2 mRNA, in Lung, Epithelial Cells, Cell Line (PMID 33656867)
- [[Hydroxyl Radical results in increased oxidation of the compound] which results in increased ncRNA transcription] which results in increased expression of PHLDA3 mRNA, in Lung, Epithelial Cells, Cell Line (PMID 33656867)
- [[Hydroxyl Radical results in increased oxidation of the compound] which results in increased ncRNA transcription] which results in increased expression of PRKRIP1 mRNA, in Lung, Epithelial Cells, Cell Line (PMID 33656867)
- [[Hydroxyl Radical results in increased oxidation of the compound] which results in increased ncRNA transcription] which results in increased expression of PROZ mRNA, in Lung, Epithelial Cells, Cell Line (PMID 33656867)
- [[Hydroxyl Radical results in increased oxidation of the compound] which results in increased ncRNA transcription] which results in increased expression of PRPSAP2 mRNA, in Lung, Epithelial Cells, Cell Line (PMID 33656867)
- [[Hydroxyl Radical results in increased oxidation of the compound] which results in increased ncRNA transcription] which results in increased expression of PTP4A1 mRNA, in Lung, Epithelial Cells, Cell Line (PMID 33656867)
- [[Hydroxyl Radical results in increased oxidation of the compound] which results in increased ncRNA transcription] which results in increased expression of PTPRE mRNA, in Lung, Epithelial Cells, Cell Line (PMID 33656867)
- [[Hydroxyl Radical results in increased oxidation of the compound] which results in increased ncRNA transcription] which results in increased expression of PWWP2B mRNA, in Lung, Epithelial Cells, Cell Line (PMID 33656867)
- [[Hydroxyl Radical results in increased oxidation of the compound] which results in increased ncRNA transcription] which results in increased expression of RAP2B mRNA, in Lung, Epithelial Cells, Cell Line (PMID 33656867)
- [[Hydroxyl Radical results in increased oxidation of the compound] which results in increased ncRNA transcription] which results in increased expression of RASGRF1 mRNA, in Lung, Epithelial Cells, Cell Line (PMID 33656867)
- [[Hydroxyl Radical results in increased oxidation of the compound] which results in increased ncRNA transcription] which results in increased expression of REV3L mRNA, in Lung, Epithelial Cells, Cell Line (PMID 33656867)
- [[Hydroxyl Radical results in increased oxidation of the compound] which results in increased ncRNA transcription] which results in increased expression of RFPL3S mRNA, in Lung, Epithelial Cells, Cell Line (PMID 33656867)
- [[Hydroxyl Radical results in increased oxidation of the compound] which results in increased ncRNA transcription] which results in increased expression of RIBC2 mRNA, in Lung, Epithelial Cells, Cell Line (PMID 33656867)
- [[Hydroxyl Radical results in increased oxidation of the compound] which results in increased ncRNA transcription] which results in increased expression of SERPINB5 mRNA, in Lung, Epithelial Cells, Cell Line (PMID 33656867)
- [[Hydroxyl Radical results in increased oxidation of the compound] which results in increased ncRNA transcription] which results in increased expression of SESN1 mRNA, in Lung, Epithelial Cells, Cell Line (PMID 33656867)
- [[Hydroxyl Radical results in increased oxidation of the compound] which results in increased ncRNA transcription] which results in increased expression of SHE mRNA, in Lung, Epithelial Cells, Cell Line (PMID 33656867)
- [[Hydroxyl Radical results in increased oxidation of the compound] which results in increased ncRNA transcription] which results in increased expression of SIGLEC10 mRNA, in Lung, Epithelial Cells, Cell Line (PMID 33656867)
- [[Hydroxyl Radical results in increased oxidation of the compound] which results in increased ncRNA transcription] which results in increased expression of SLC25A45 mRNA, in Lung, Epithelial Cells, Cell Line (PMID 33656867)
- [[Hydroxyl Radical results in increased oxidation of the compound] which results in increased ncRNA transcription] which results in increased expression of SLC6A4 mRNA, in Lung, Epithelial Cells, Cell Line (PMID 33656867)
- [[Hydroxyl Radical results in increased oxidation of the compound] which results in increased ncRNA transcription] which results in increased expression of SREK1 mRNA, in Lung, Epithelial Cells, Cell Line (PMID 33656867)
- [[Hydroxyl Radical results in increased oxidation of the compound] which results in increased ncRNA transcription] which results in increased expression of STX6 mRNA, in Lung, Epithelial Cells, Cell Line (PMID 33656867)
- [[Hydroxyl Radical results in increased oxidation of the compound] which results in increased ncRNA transcription] which results in increased expression of SULF2 mRNA, in Lung, Epithelial Cells, Cell Line (PMID 33656867)
- [[Hydroxyl Radical results in increased oxidation of the compound] which results in increased ncRNA transcription] which results in increased expression of TANGO2 mRNA, in Lung, Epithelial Cells, Cell Line (PMID 33656867)
- [[Hydroxyl Radical results in increased oxidation of the compound] which results in increased ncRNA transcription] which results in increased expression of TBX2 mRNA, in Lung, Epithelial Cells, Cell Line (PMID 33656867)
- [[Hydroxyl Radical results in increased oxidation of the compound] which results in increased ncRNA transcription] which results in increased expression of TEX9 mRNA, in Lung, Epithelial Cells, Cell Line (PMID 33656867)
- [[Hydroxyl Radical results in increased oxidation of the compound] which results in increased ncRNA transcription] which results in increased expression of TIGD3 mRNA, in Lung, Epithelial Cells, Cell Line (PMID 33656867)
- [[Hydroxyl Radical results in increased oxidation of the compound] which results in increased ncRNA transcription] which results in increased expression of TMEM198 mRNA, in Lung, Epithelial Cells, Cell Line (PMID 33656867)
- [[Hydroxyl Radical results in increased oxidation of the compound] which results in increased ncRNA transcription] which results in increased expression of TNFRSF10B mRNA, in Lung, Epithelial Cells, Cell Line (PMID 33656867)
- [[Hydroxyl Radical results in increased oxidation of the compound] which results in increased ncRNA transcription] which results in increased expression of TNFRSF10C mRNA, in Lung, Epithelial Cells, Cell Line (PMID 33656867)
- [[Hydroxyl Radical results in increased oxidation of the compound] which results in increased ncRNA transcription] which results in increased expression of TPPP mRNA, in Lung, Epithelial Cells, Cell Line (PMID 33656867)
- [[Hydroxyl Radical results in increased oxidation of the compound] which results in increased ncRNA transcription] which results in increased expression of TRAF4 mRNA, in Lung, Epithelial Cells, Cell Line (PMID 33656867)
- [[Hydroxyl Radical results in increased oxidation of the compound] which results in increased ncRNA transcription] which results in increased expression of TRIM8 mRNA, in Lung, Epithelial Cells, Cell Line (PMID 33656867)
- [[Hydroxyl Radical results in increased oxidation of the compound] which results in increased ncRNA transcription] which results in increased expression of TSSK2 mRNA, in Lung, Epithelial Cells, Cell Line (PMID 33656867)
- [[Hydroxyl Radical results in increased oxidation of the compound] which results in increased ncRNA transcription] which results in increased expression of TXNL4B mRNA, in Lung, Epithelial Cells, Cell Line (PMID 33656867)
- [[Hydroxyl Radical results in increased oxidation of the compound] which results in increased ncRNA transcription] which results in increased expression of TYMSOS mRNA, in Lung, Epithelial Cells, Cell Line (PMID 33656867)
- [[Hydroxyl Radical results in increased oxidation of the compound] which results in increased ncRNA transcription] which results in increased expression of WDFY4 mRNA, in Lung, Epithelial Cells, Cell Line (PMID 33656867)
- [[Hydroxyl Radical results in increased oxidation of the compound] which results in increased ncRNA transcription] which results in increased expression of WHRN mRNA, in Lung, Epithelial Cells, Cell Line (PMID 33656867)
- [[Hydroxyl Radical results in increased oxidation of the compound] which results in increased ncRNA transcription] which results in increased expression of WNT11 mRNA, in Lung, Epithelial Cells, Cell Line (PMID 33656867)
- [[Hydroxyl Radical results in increased oxidation of the compound] which results in increased ncRNA transcription] which results in increased expression of XKR6 mRNA, in Lung, Epithelial Cells, Cell Line (PMID 33656867)
- [[Hydroxyl Radical results in increased oxidation of the compound] which results in increased ncRNA transcription] which results in increased expression of ZBTB46 mRNA, in Lung, Epithelial Cells, Cell Line (PMID 33656867)
- [[Hydroxyl Radical results in increased oxidation of the compound] which results in increased ncRNA transcription] which results in increased expression of ZKSCAN2 mRNA, in Lung, Epithelial Cells, Cell Line (PMID 33656867)
- [[Hydroxyl Radical results in increased oxidation of the compound] which results in increased ncRNA transcription] which results in increased expression of ZNF420 mRNA, in Lung, Epithelial Cells, Cell Line (PMID 33656867)
- [[Hydroxyl Radical results in increased oxidation of the compound] which results in increased ncRNA transcription] which results in increased expression of ZNF473 mRNA, in Lung, Epithelial Cells, Cell Line (PMID 33656867)
- [[Hydroxyl Radical results in increased oxidation of the compound] which results in increased ncRNA transcription] which results in increased expression of ZNF491 mRNA, in Lung, Epithelial Cells, Cell Line (PMID 33656867)
- [[Hydroxyl Radical results in increased oxidation of the compound] which results in increased ncRNA transcription] which results in increased expression of ZNF519 mRNA, in Lung, Epithelial Cells, Cell Line (PMID 33656867)
- [[Hydroxyl Radical results in increased oxidation of the compound] which results in increased ncRNA transcription] which results in increased expression of ZNF596 mRNA, in Lung, Epithelial Cells, Cell Line (PMID 33656867)
- [[Hydroxyl Radical results in increased oxidation of the compound] which results in increased ncRNA transcription] which results in increased expression of ZNF598 mRNA, in Lung, Epithelial Cells, Cell Line (PMID 33656867)
- [[Hydroxyl Radical results in increased oxidation of the compound] which results in increased ncRNA transcription] which results in increased expression of ZNF623 mRNA, in Lung, Epithelial Cells, Cell Line (PMID 33656867)
- [[Hydroxyl Radical results in increased oxidation of the compound] which results in increased ncRNA transcription] which results in increased expression of ZNF699 mRNA, in Lung, Epithelial Cells, Cell Line (PMID 33656867)
- [[Hydroxyl Radical results in increased oxidation of the compound] which results in increased ncRNA transcription] which results in increased expression of ZNF75A mRNA, in Lung, Epithelial Cells, Cell Line (PMID 33656867)
- [[Hydroxyl Radical results in increased oxidation of the compound] which results in increased ncRNA transcription] which results in increased expression of ZNF862 mRNA, in Lung, Epithelial Cells, Cell Line (PMID 33656867)
- [Ozone results in increased oxidation of the compound] which results in decreased ncRNA transcription, in Lung, Epithelial Cells, Cell Line (PMID 33656867)
- [[Ozone results in increased oxidation of the compound] which results in decreased ncRNA transcription] which results in decreased expression of ADSS2 mRNA, in Lung, Epithelial Cells, Cell Line (PMID 33656867)
- [[Ozone results in increased oxidation of the compound] which results in decreased ncRNA transcription] which results in decreased expression of ALDH3A1 mRNA, in Lung, Epithelial Cells, Cell Line (PMID 33656867)
- [[Ozone results in increased oxidation of the compound] which results in decreased ncRNA transcription] which results in decreased expression of ALDOC mRNA, in Lung, Epithelial Cells, Cell Line (PMID 33656867)
- [[Ozone results in increased oxidation of the compound] which results in decreased ncRNA transcription] which results in decreased expression of ARHGDIA mRNA, in Lung, Epithelial Cells, Cell Line (PMID 33656867)
- [[Ozone results in increased oxidation of the compound] which results in decreased ncRNA transcription] which results in decreased expression of ATP13A2 mRNA, in Lung, Epithelial Cells, Cell Line (PMID 33656867)
- [[Ozone results in increased oxidation of the compound] which results in decreased ncRNA transcription] which results in decreased expression of BCKDHB mRNA, in Lung, Epithelial Cells, Cell Line (PMID 33656867)
- [[Ozone results in increased oxidation of the compound] which results in decreased ncRNA transcription] which results in decreased expression of BLTP2 mRNA, in Lung, Epithelial Cells, Cell Line (PMID 33656867)
- [[Ozone results in increased oxidation of the compound] which results in decreased ncRNA transcription] which results in decreased expression of BZW2 mRNA, in Lung, Epithelial Cells, Cell Line (PMID 33656867)
- [[Ozone results in increased oxidation of the compound] which results in decreased ncRNA transcription] which results in decreased expression of CALM1 mRNA, in Lung, Epithelial Cells, Cell Line (PMID 33656867)
- [[Ozone results in increased oxidation of the compound] which results in decreased ncRNA transcription] which results in decreased expression of CCDC85C mRNA, in Lung, Epithelial Cells, Cell Line (PMID 33656867)
- [[Ozone results in increased oxidation of the compound] which results in decreased ncRNA transcription] which results in decreased expression of CCN2 mRNA, in Lung, Epithelial Cells, Cell Line (PMID 33656867)
- [[Ozone results in increased oxidation of the compound] which results in decreased ncRNA transcription] which results in decreased expression of CCT5 mRNA, in Lung, Epithelial Cells, Cell Line (PMID 33656867)
- [[Ozone results in increased oxidation of the compound] which results in decreased ncRNA transcription] which results in decreased expression of CDH2 mRNA, in Lung, Epithelial Cells, Cell Line (PMID 33656867)
- [[Ozone results in increased oxidation of the compound] which results in decreased ncRNA transcription] which results in decreased expression of DEPDC1 mRNA, in Lung, Epithelial Cells, Cell Line (PMID 33656867)
- [[Ozone results in increased oxidation of the compound] which results in decreased ncRNA transcription] which results in decreased expression of DHCR24 mRNA, in Lung, Epithelial Cells, Cell Line (PMID 33656867)

Compound: dimethylselenide (MeSH C013503)
